Malonyl-CoA biosynthesis in Lobularia maritima (Sweet alyssum) (Alyssum maritimum)

Class: Lipid metabolism

Sub-pathway: malonyl-CoA from acetyl-CoA
Step 1 of 1: Acetyl-coenzyme A carboxylase carboxyl transferase subunit beta, chloroplastic, gene accD, UniProt A4QLK3, EC 2.1.3.15
  N(6)-carboxybiotinyl-L-lysyl-[protein] + acetyl-CoA = N(6)-biotinyl-L-lysyl-[protein] + malonyl-CoA [RHEA:54728]
  Cofactors: Zn(2+)
  Location: Plastid, chloroplast stroma
  Evidence for the pathway: by sequence model
